Automatic matches of the figure's words to Homo sapiens gene names (unchecked): DNM3OS, FOXM1, SOX2, VDR, CTNNB1, GSK3B, AXIN1, MEG3, STAT3, SUFU

Caption: The targets of VDR and their biological effects. This figure summarizes the transcriptional regulatory network mediated by VDR and its biological outcomes. Target genes upregulated or downregulated by VDR are indicated in green (right) and red (left), respectively, along with their corresponding effects on tumor cells. VDR transcriptionally activates several protein-coding genes, including NAT2 (inhibiting JAK-STAT signaling), Claudin-5/10 (enhancing intestinal barrier function), CAMP (promoting innate immunity), and peroxisomal FAO-related genes (modulating metabolism). It also induces the transcriptional repressor MAD1/MXD1, which suppresses c-MYC. In addition, VDR upregulates non-coding RNAs such as MEG3—which suppresses Clusterin and promotes methyl-dependent degradation of c-MYC, thereby inhibiting proliferation, metastasis, and glycolysis—as well as microRNAs including let-7, miR-125b, and miR-100 (collectively inhibiting tumorigenesis). Conversely, VDR represses several oncogenic factors, including SOX2, FOXM1, c-MYC, JAK, and the miR-199a/214 cluster (via inhibition of Dnm3os). Suppression of miR-214 not only forms a positive feedback loop that reinforces VDR expression but also leads to SUFU-mediated inhibition of the Hedgehog pathway. A key mechanism involves multi-level suppression of Wnt/β-catenin signaling by VDR, through blockade of its nuclear translocation and promotion of Axin1-mediated degradation. These actions collectively contribute to inhibited tumor invasion/proliferation and enhanced apoptosis/differentiation
Paper: Vitamin D Receptor in Cancer: Biological Functions, Mechanistic Insights, and Clinical Relevance. Ming Liang, et al. Cancer Manag Res. 2026;18(NA). PMC12997779, F2
Pathway figure: Targets of VDR and their biological effects
